Vimentin (gene VIM, UniProt P08670, HMDBP01682, locus 10p13)

Organism: Homo sapiens
Type: enzyme
General function: Involved in structural molecule activity
Specific function: Vimentins are class-III intermediate filaments found in various non-epithelial cells, especially mesenchymal cells
Domains: Filament (PF00038), Filament_head (PF04732)

Associated metabolites:
Carnosine (PMID 17522447)

Gene Ontology:
Component: macromolecular complex; protein complex; intermediate filament
Function: structural molecule activity

References:
PMID 14702039, PMID 15489334, PMID 15592455, PMID 19608861, PMID 18669648, PMID 19690332, PMID 18691976, PMID 19369195, PMID 17081983, PMID 17924679, PMID 19413330, PMID 15164054, PMID 16964243, PMID 18083107, PMID 18220336, PMID 17287340, PMID 14996095, PMID 9150946, PMID 19007248, PMID 16565220, PMID 9175763, PMID 3467175, PMID 2251132, PMID 2472876, PMID 3371665, PMID 2323579, PMID 14762106, PMID 15846844, PMID 19270731, PMID 11243787, PMID 11889032